Pathway figure: Molecular regulatory model from AH to BH Stage
Paper: Integrated analysis of lncRNA-miRNA-mRNA networks reveals stage-specific molecular regulation of oogenesis in Chinese alligator (Alligator sinensis). Peng Liu, et al. BMC Genomics. 2026;27(NA). PMC12918031, F11
Candidate Homo sapiens genes, from OCR of the figure and alias matching: HSD11B1, LPIN1, PTGDS, ACVR1C, SLC2A2, WEE2, E2F1, TOP2A, HAS2, CDC45, GREB1, GREB1L, RAD51C, NEK2, RAD51, FADS2

Caption: Molecular regulatory model from AH to BH Stage. Red: up regulated; blue: down regulated; square: signaling pathway
